Organism: Brucella ovis (strain ATCC 25840 / 63/290 / NCTC 10512)

Member: Phospho-N-acetylmuramoyl-pentapeptide-transferase, gene mraY (BOV_1391), UniProt A5VRI0, EC 2.7.8.13
  UDP-N-acetyl-alpha-D-muramoyl-L-alanyl-gamma-D-glutamyl-meso-2,6-diaminopimeloyl-D-alanyl-D-alanine + di-trans,octa-cis-undecaprenyl phosphate = di-trans,octa-cis-undecaprenyl diphospho-N-acetyl-alpha-D-muramoyl-L-alanyl-D-glutamyl-meso-2,6-diaminopimeloyl-D-alanyl-D-alanine + UMP [RHEA:28386]
  Cofactors: Mg(2+)
  Location: Cell inner membrane; Multi-pass membrane protein
  Function: Catalyzes the initial step of the lipid cycle reactions in the biosynthesis of the cell wall peptidoglycan: transfers peptidoglycan precursor phospho-MurNAc-pentapeptide from UDP-MurNAc-pentapeptide onto the lipid carrier undecaprenyl phosphate, yielding undecaprenyl-pyrophosphoryl-MurNAc-pentapeptide, known as lipid I.
  Evidence for the pathway: by sequence model
Member: UDP-N-acetylglucosamine 1-carboxyvinyltransferase, gene murA (BOV_0272), UniProt A5VNK4, EC 2.5.1.7
  phosphoenolpyruvate + UDP-N-acetyl-alpha-D-glucosamine = UDP-N-acetyl-3-O-(1-carboxyvinyl)-alpha-D-glucosamine + phosphate [RHEA:18681]
  Location: Cytoplasm
  Evidence for the pathway: by sequence model
Member: UDP-N-acetylenolpyruvoylglucosamine reductase, gene murB (BOV_1386), UniProt A5VRH5, EC 1.3.1.98
  UDP-N-acetyl-alpha-D-muramate + NADP(+) = UDP-N-acetyl-3-O-(1-carboxyvinyl)-alpha-D-glucosamine + NADPH + H(+) [RHEA:12248]
  Cofactors: FAD
  Location: Cytoplasm
  Function: Cell wall formation.
  Evidence for the pathway: by sequence model
Member: UDP-N-acetylmuramate--L-alanine ligase, gene murC (BOV_1387), UniProt A5VRH6, EC 6.3.2.8
  UDP-N-acetyl-alpha-D-muramate + L-alanine + ATP = UDP-N-acetyl-alpha-D-muramoyl-L-alanine + ADP + phosphate + H(+) [RHEA:23372]
  Location: Cytoplasm
  Evidence for the pathway: by sequence model
Member: UDP-N-acetylglucosamine--N-acetylmuramyl-(pentapeptide) pyrophosphoryl-undecaprenol N-acetylglucosamine transferase, gene murG (BOV_1388), UniProt A5VRH7, EC 2.4.1.227
  di-trans,octa-cis-undecaprenyl diphospho-N-acetyl-alpha-D-muramoyl-L-alanyl-D-glutamyl-meso-2,6-diaminopimeloyl-D-alanyl-D-alanine + UDP-N-acetyl-alpha-D-glucosamine = di-trans,octa-cis-undecaprenyl diphospho-[N-acetyl-alpha-D-glucosaminyl-(1->4)]-N-acetyl-alpha-D-muramoyl-L-alanyl-D-glutamyl-meso-2,6-diaminopimeloyl-D-alanyl-D-alanine + UDP + H(+) [RHEA:31227]
  Location: Cell inner membrane; Peripheral membrane protein; Cytoplasmic side
  Function: Cell wall formation. Catalyzes the transfer of a GlcNAc subunit on undecaprenyl-pyrophosphoryl-MurNAc-pentapeptide (lipid intermediate I) to form undecaprenyl-pyrophosphoryl-MurNAc-(pentapeptide)GlcNAc (lipid intermediate II).
  Evidence for the pathway: by sequence model
Member: Glutamate racemase, gene murI (BOV_1157), UniProt A5VQW7, EC 5.1.1.3
  L-glutamate = D-glutamate [RHEA:12813]
  Function: Provides the (R)-glutamate required for cell wall biosynthesis.
  Evidence for the pathway: by sequence model

Pathway: peptidoglycan biosynthesis (cell wall biogenesis) in Brucella ovis (strain ATCC 25840 / 63/290 / NCTC 10512).
